FAM171B (Homo sapiens): relations recorded in Comparative Toxicogenomics Database
This database curates links between chemicals and genes. Its gene-to-gene pairs are inferred by rule, often only because both genes are linked to the same chemical, so the cited papers may not show a direct effect.

FAM171B has its expression controlled by INS [PMID 28628672]; NOG [PMID 27188386].
FAM171B has its state changed by ABCB1 [PMID 25728017, 28903495]; ALAD [PMID 16341691, 19515364, 20510440, 28903495, 30025905, 30081045]; ALDH2 [PMID 28212632, 28903495]; BACH1 [PMID 28903495, 36096218]; GCLM [PMID 25728017, 28903495]; GSTT1 [PMID 25728017, 28903495]; HECTD4 [PMID 28212632, 28903495]; MT2A [PMID 22005883, 28903495]; MYL2 [PMID 28212632, 28903495]; SLC11A2 [PMID 25483413, 28903495]; SLC4A7 [PMID 17687451, 28903495]; STIM1 [PMID 24953315, 28903495]; TRPC1 [PMID 24953315, 28903495]; VDR [PMID 19515364, 20692022, 23433214, 28903495].
FAM171B is affected by 17beta-estradiol [PMID 20660070, 21185374, 31614463]; 3,3',5-triiodo-L-thyronine [PMID 23397585]; 3-isobutyl-1-methyl-7H-xanthine [PMID 28628672]; Arsenic [PMID 25304211]; FR900359 [PMID 37730182]; Lactic Acid [PMID 30851411]; N(alpha)-methyl-L-tryptophan [PMID 31054353]; N-methyl-4-phenylpyridinium [PMID 24810058]; Resveratrol [PMID 19167446]; Vincristine [PMID 23649840]; aflatoxin B1 [PMID 27153756, 30157460]; arsenite(3-) [PMID 23974009]; benzo[a]pyrene [PMID 27901495]; birabresib [PMID 35486664]; bisphenol A [PMID 29275510, 30816183]; bisphenol F [PMID 28628672]; cisplatin [PMID 27392435]; coumestrol [PMID 19167446]; cyclosporin A [PMID 20106945]; dexamethasone [PMID 28628672]; dorsomorphin [PMID 27188386]; hydrogen peroxide [PMID 18951874]; indometacin [PMID 28628672]; lead(0) [PMID 28903495]; methylisothiazolinone [PMID 31629900].
FAM171B is affected by nickel sulfate [PMID 22714537]; potassium chromate [PMID 22714537]; progesterone [PMID 20660070]; raloxifene hydrochloride [PMID 21185374]; rotenone [PMID 29955902]; sodium arsenite [PMID 22714537]; theophylline [PMID 18951874]; trichostatin A [PMID 24935251, 26272509, 27188386]; urethane [PMID 28818685]; valproic acid [PMID 19101580, 23179753, 27188386, 28001369]; zoledronic acid [PMID 24714768].